Glucocorticoid receptor Thr524 phosphorylation by MINK1 induces interactions with 14-3-3 protein regulators.
Source: Biofactoid, through Pathway Commons. Organism: Homo sapiens.
These relations were computed from reaction records, so a cited paper may support only one of the underlying steps.

Relations between its molecules:
4-methyl-3-[[1-oxo-2-(propylamino)propyl]amino]-2-thiophenecarboxylic acid methyl ester affects YWHAQ.
MINK1 controls phosphorylation of NR3C1 [PMID 33744286].

Genes (3): MINK1, NR3C1, YWHAQ
Small molecules (1): 4-methyl-3-[[1-oxo-2-(propylamino)propyl]amino]-2-thiophenecarboxylic acid methyl ester